Organism: Homo sapiens

Receptors in cell-cell communication lists:
LDLR (Low-density lipoprotein receptor): listed by CellTalkDB, LIANA consensus, LRdb, NicheNet v2, OmniPath ligrecextra; PMID 32196115
LRP1 (Prolow-density lipoprotein receptor-related protein 1): listed by CellTalkDB, LIANA consensus, LRdb, NicheNet v2, OmniPath ligrecextra; PMID 32196115
LRP2 (Low-density lipoprotein receptor-related protein 2): listed by CellTalkDB, LIANA consensus, LRdb, NicheNet v2, OmniPath ligrecextra; PMID 32196115

Ligand: APOA4
Protein name: Apolipoprotein A-IV